EC 2.1.1.40, inositol 1-methyltransferase (SABIO-RK enzyme)
Other names: S-adenosyl-L-methionine:1D-myo-inositol 1-O-methyltransferase; inositol D-1-methyltransferase; S-adenosylmethionine:myo-inositol 3-methyltransferase; myo-inositol 3-O-methyltransferase; inositol 3-O-methyltransferase (name based on 1L-numbering system and not 1D-numbering); S-adenosyl-L-methionine:myo-inositol 3-O-methyltransferase
Class: Transferases > Transferring one-carbon groups > Methyltransferases

Reactions measured:
- S-Adenosyl-L-methionine + myo-Inositol <-> S-Adenosyl-L-homocysteine + 3-O-Methyl-myo-inositol
- S-Adenosyl-L-methionine + myo-Inositol <-> S-Adenosyl-L-homocysteine + 1-O-Methyl-myo-inositol